UMP biosynthesis via de novo pathway in Aspergillus awamori (Black koji mold)

Class: Pyrimidine metabolism

Sub-pathway: UMP from orotate
Step 2 of 2: Orotidine 5'-phosphate decarboxylase, gene pyrG, UniProt Q5J2D0, EC 4.1.1.23
  orotidine 5'-phosphate + H(+) = UMP + CO2 [RHEA:11596]
